# GPR18
Organism: Homo sapiens
Protein name: N-arachidonyl glycine receptor

Ligands in cell-cell communication lists:
1. AGT (Angiotensinogen): listed by NicheNet v1; predicted
2. APLN (Apelin): listed by NicheNet v1; predicted
3. Anandamide: listed by MetaLinksDB; metabolite activation
4. C5 (Complement C5): listed by NicheNet v1; predicted
5. CCL19 (C-C motif chemokine 19): listed by NicheNet v1; predicted
6. CCL20 (C-C motif chemokine 20): listed by NicheNet v1; predicted
7. CCL21 (C-C motif chemokine 21): listed by NicheNet v1; predicted
8. CCL25 (C-C motif chemokine 25): listed by NicheNet v1; predicted
9. CCL27 (C-C motif chemokine 27): listed by NicheNet v1; predicted
10. CCL28 (C-C motif chemokine 28): listed by NicheNet v1; predicted
11. CCL5 (C-C motif chemokine 5): listed by NicheNet v1; predicted
12. CORT (Cortistatin): listed by NicheNet v1; predicted
13. CXCL10 (C-X-C motif chemokine 10): listed by NicheNet v1; predicted
14. CXCL11 (C-X-C motif chemokine 11): listed by NicheNet v1; predicted
15. CXCL12 (Stromal cell-derived factor 1): listed by NicheNet v1; predicted
16. CXCL13 (C-X-C motif chemokine 13): listed by NicheNet v1; predicted
17. CXCL16 (C-X-C motif chemokine 16): listed by NicheNet v1; predicted
18. CXCL2 (C-X-C motif chemokine 2): listed by NicheNet v1; predicted
19. CXCL3 (C-X-C motif chemokine 3): listed by NicheNet v1; predicted
20. CXCL5 (C-X-C motif chemokine 5): listed by NicheNet v1; predicted
21. CXCL6 (C-X-C motif chemokine 6): listed by NicheNet v1; predicted
22. CXCL9 (C-X-C motif chemokine 9): listed by NicheNet v1; predicted
23. GAL (Galanin peptides): listed by NicheNet v1; predicted
24. Glycine: listed by MetaLinksDB; metabolite binding; score 800
25. INSL5 (Insulin-like peptide INSL5): listed by NicheNet v1; predicted
26. NPY (Pro-neuropeptide Y): listed by NicheNet v1; predicted
27. PDYN (Proenkephalin-B): listed by NicheNet v1; predicted
28. PENK (Proenkephalin-A): listed by NicheNet v1; predicted
29. PF4 (Platelet factor 4): listed by NicheNet v1; predicted
30. PMCH (Pro-MCH): listed by NicheNet v1; predicted
31. PNOC (Prepronociceptin): listed by NicheNet v1; predicted
32. POMC (Pro-opiomelanocortin): listed by NicheNet v1; predicted
33. PPBP (Platelet basic protein): listed by NicheNet v1; predicted
34. PPY (Pancreatic polypeptide prohormone): listed by NicheNet v1; predicted
35. PYY (Peptide YY): listed by NicheNet v1; predicted
36. RLN3 (Relaxin-3): listed by NicheNet v1; predicted
37. SAA1 (Serum amyloid A-1 protein): listed by NicheNet v1; predicted
38. SST (Somatostatin): listed by NicheNet v1; predicted